MNXR145940: Acetyl-CoA:peptide Nalpha-acetyltransferase

Reaction: acetyl-CoA + Peptide = CoA + Nalpha-Acetylpeptide
Not balanced or not checked.
EC numbers: 2.3.1.88 (Transferred entry: 2.3.1.254, 2.3.1.255, 2.3.1.256, 2.3.1.257, 2.3.1.258 and 2.3.1.259)

The same reaction in each source database:
- ModelSEED rxn05792 (Acetyl-CoA:peptide Nalpha-acetyltransferase; N-terminal acetyltransferase A complex subunit NAT1; Peptide alpha-N-acetyltransferase; R00234): Acetyl-CoA + Peptide = CoA + H+ + Nalpha-Acetylpeptide
